Regulon: DAL81 regulon (part 2 of 2)
Species: Candida albicans SC5314
Database: YEASTRACT+
Systematic name: CR_01030W_A
Product: Dal81p
Targets: 4616 genes: 0 with DNA binding evidence, 4616 with expression evidence, 0 with both
Sign: positive means that the factor raises the gene's expression

STP4, STR2, SUA71, SUI1, SUI2, SUI3, SUL2, SUP35, SUR2, SUV3, SWD3, SYG1, SYS1, TAC1, TAF19, TAZ1, TBF1, TBP1, TEA1, TEC1, TEF1, TEF2, TEN1, TEP1, TES1,
TFB3, THG1, THI6, THR1, THR4, THS1, TIF, TIF11, TIF3, TIF34, TIF35, TIF5, TIM12, TIM54, TIM9, TLO11, TLO13, TLO16, TLO5, TLO7, TLO8, TMA19, TNA1, TOK1, TOM22,
TOM40, TOM7, TOP1, TOP2, TOS1, TPK1, TPO2, TPO4, TPO5, TPT1, TRK1, TRM1, TRM12, TRM2, TRM9, TRP1, TRP2, TRP3, TRP4, TRP5, TRR1, TRX2, TRY2, TRY3, TRY6,
TSR1, TSR2, TTR1, TYE7, TYS1, UAP1, UBA2, UBA4, UBI3, UBI4, UFE1, UGA4, ULP1, ULP3, UME1, UME7, URA2, URA4, URA5, URA7, URK1, USO6, UTP13, UTP15, UTP18,
UTP20, UTP21, UTP22, UTP4, UTP5, UTP8, UTP9, VAS1, VID21, VMA10, VPS21, VPS22, VPS70, VRG4, WOR2, WRS1, WSC1, XOG1, XUT1, YAF9, YAH1, YBN5, YBP1, YHB4, YHB5,
YHM1, YIM1, YMC1, YML6, YOR1, YOX1, YST1, YTM1, YVH1, YWP1, ZCF1, ZCF14, ZCF17, ZCF19, ZCF2, ZCF21, ZCF22, ZCF29, ZCF30, ZCF35, ZCF4, ZCF5, ZPR1, ZRT101, ZUO1,
tE(UUC)7, tF(GAA)1, tK(UUU)3, tP(UGG)3, tR(CCG)1, tR(UCU)1, tS(GCU)1, tS(GCU)2

RNA-seq analysis - WT vs TF Deletion (indirect evidence; PMID 40846842). Strain SC5314. Condition: Grown overnight in YPD (2% peptone, 1% yeast extract, 2% glucose) at 30 °C, washed, resuspended at OD600 0.2 in YNB + 1% CAA (1.7% yeast nitrogen base without amino acids, 0.5% ammonium sulfate, 1% Casamino Acids) at 30 °C, pH 4.5, with agitation on a rotary shaker and cultured to log phase. Transcription factor gene deletion. Genes positively regulated (2275):
AAT1, AAT21, AAT22, ABG1, ABP1, ABP2, ACC1, ACE2, ACF2, ACH1, ACO1, ACS2, ACT1, ADE12, ADE13, ADE17, ADE2, ADH1, ADH3, ADH5, ADK1, ADO1, ADP1, ADR1, AFG1,
AFG3, AGE1, AGE2, AGE3, AGM1, AGO1, AGP2, AHA1, AHP2, AIP2, AKL1, AKR1, ALD5, ALD6, ALG1, ALG2, ALG5, ALG6, ALG7, ALG8, ALG9, ALI1, ALO1, ALP1, ALS3,
ALT1, AMO2, AMS1, ANT1, AOX1, APA2, APE2, APG7, APL2, APL4, APM4, APN1, APS3, ARA1, ARC15, ARC18, ARC35, ARE2, ARF1, ARF3, ARH2, ARL1, ARL3, ARO10, ARO80,
ARP2, ARP3, ARP8, ASE1, ASG7, ASK1, ASR1, ASR3, ATC1, ATG15, ATO2, ATO5, ATO9, ATP1, ATP2, ATX1, AVT7, AXL2, AYR1, AYR2, BBC1, BCR1, BCY1, BEM1, BEM2,
BEM3, BET2, BGL2, BGL22, BIG1, BLM3, BLP1, BMH1, BMT5, BMT6, BMT7, BMT8, BMT9, BNA4, BNI1, BNI4, BNR1, BPH1, BRO1, BUB1, BUB3, BUD14, BUD2, BUD6, BUD7,
BZZ1, C1_00190C_A, C1_00210C_A, C1_00270W_A, C1_00310W_A, C1_00320W_A, C1_00330C_A, C1_00410C_A, C1_00420W_A, ATG18, C1_00460W_A, C1_00510W_A, C1_00530C_A, C1_00580W_A, C1_00660C_A, C1_00790W_A, C1_00830W_A, C1_00860W_A, C1_00880W_A, GEM1, C1_00920W_A, C1_00980W_A, C1_01010W_A, C1_01040W_A, TSC13,
C1_01080W_A, GAC1, C1_01190C_A, C1_01210W_A, C1_01220C_A, C1_01250W_A, C1_01290C_A, C1_01300W_A, C1_01340C_A, C1_01490W_A, C1_01540W_A, C1_01590C_A, C1_01630W_A, C1_01710W_A, C1_01840C_A, C1_01890C_A, C1_01930W_A, C1_01940C_A, C1_02000W_A, C1_02040C_A, C1_02060W_A, C1_02100W_A, C1_02270C_A, C1_02290C_A, C1_02320C_A,
C1_02380C_A, C1_02390W_A, C1_02410C_A, C1_02440C_A, C1_02500W_A, C1_02510W_A, C1_02650W_A, MNN44, PMP5, C1_02720W_A, C1_02730W_A, C1_02740C_A, C1_02760W_A, C1_02780W_A, C1_02800W_A, C1_02830W_A, C1_02890C_A, ATG17, C1_02940C_A, TCB3, C1_03120W_A, C1_03140W_A, C1_03150C_A, C1_03170C_A, C1_03180W_A,
C1_03270W_A, ARP7, C1_03330C_A, C1_03360W_A, C1_03430W_A, SIP3, C1_03490W_A, C1_03510C_A, C1_03540C_A, C1_03600W_A, C1_03690W_A, C1_03720C_A, C1_03750W_A, NUE2, C1_03940W_A, C1_03960C_A, C1_03990W_A, C1_04030W_A, BST1, C1_04200C_A, RPN13, C1_04340C_A, C1_04370C_A, C1_04430C_A, C1_04440W_A,
C1_04490W_A, C1_04560W_A, C1_04590W_A, C1_04620W_A, NEO1, C1_04640W_A, C1_04700C_A, C1_04780C_A, C1_04820C_A, C1_04860W_A, C1_04960C_A, C1_04980C_A, C1_05150C_A, C1_05160C_A, C1_05200C_A, C1_05250W_A, C1_05320C_A, C1_05370C_A, C1_05440C_A, C1_05450W_A, C1_05490C_A, C1_05740C_A, C1_05900W_A, C1_05920W_A, C1_05950C_A,
C1_05980W_A, C1_06190C_A, C1_06200W_A, C1_06250W_A, C1_06270W_A, C1_06390W_A, C1_06410W_A, C1_06420C_A, C1_06480C_A, C1_06500W_A, C1_06600W_A, C1_06630W_A, C1_06670W_A, C1_06700W_A, C1_06720C_A, C1_06920C_A, C1_06970C_A, C1_06980C_A, C1_07040C_A, RTT102, C1_07100C_A, C1_07160C_A, C1_07220W_A, C1_07360W_A, C1_07390W_A,
C1_07400C_A, C1_07440W_A, C1_07470C_A, C1_07590C_A, C1_07650W_A, C1_07780W_A, C1_07820W_A, ECO1, C1_07840W_A, C1_07850C_A, C1_07860W_A, C1_07980C_A, NUO4, C1_08140W_A, OSH2, C1_08340C_A, C1_08350C_A, C1_08470W_A, C1_08520C_A, YPK1, C1_08610C_A, C1_08680C_A, C1_08690W_A, C1_08730W_A, C1_08770W_A,
C1_08800W_A, C1_08930C_A, C1_09000W_A, C1_09020W_A, C1_09060C_A, C1_09070W_A, C1_09220W_A, C1_09240C_A, C1_09340C_A, EFR3, C1_09440W_A, C1_09520C_A, C1_09650W_A, RFA3, C1_09770W_A, C1_09780C_A, CUB1, C1_09940W_A, C1_09950C_A, C1_09980C_A, C1_10090C_A, C1_10140C_A, C1_10170W_A, C1_10230C_A, C1_10240C_A,
C1_10280C_A, C1_10320W_A, C1_10410W_A, GPC1, C1_10500W_A, C1_10510W_A, C1_10520W_A, C1_10560C_A, C1_10630C_A, TCB1, C1_10710C_A, C1_10730W_A, C1_10810W_A, C1_10820C_A, C1_11010C_A, C1_11120C_A, C1_11140W_A, C1_11150W_A, C1_11200W_A, C1_11250W_A, C1_11260C_A, C1_11270W_A, C1_11280W_A, C1_11320C_A, C1_11530C_A,
C1_11580W_A, C1_11600W_A, C1_11610C_A, C1_11620W_A, C1_11670W_A, YSF3, C1_11720W_A, C1_11730W_A, C1_11760C_A, C1_11850W_A, C1_11860W_A, C1_11890W_A, C1_11920W_A, C1_11930W_A, C1_11940C_A, C1_11950W_A, C1_12000C_A, C1_12070C_A, POM1, C1_12150C_A, C1_12180C_A, C1_12240C_A, C1_12250C_A, C1_12430W_A, C1_12470W_A,
C1_12530C_A, C1_12580W_A, C1_12610W_A, C1_12700W_A, C1_12710C_A, C1_12740W_A, RIB7, C1_12830C_A, C1_12840W_A, C1_12860C_A, C1_12870C_A, C1_12880C_A, C1_12900W_A, C1_13060C_A, C1_13100W_A, C1_13130C_A, C1_13180W_A, C1_13190W_A, C1_13260W_A, C1_13270W_A, C1_13500C_A, C1_13590W_A, C1_13600W_A, C1_13650C_A, C1_13690C_A,
SMF13, ZMS1, APL1, C1_14060W_A, C1_14090W_A, C1_14170W_A, C1_14190C_A, C1_14200W_A, C1_14250C_A, C1_14350W_A, C1_14430C_A, RPN11, C1_14500C_A, C2_00060C_A, C2_00190C_A, C2_00270C_A, C2_00400C_A, C2_00420W_A, C2_00490W_A, C2_00510W_A, C2_00590W_A, C2_00640W_A, C2_00700W_A, C2_00730C_A, C2_00740C_A,
C2_00750W_A, C2_00760C_A, C2_00770W_A, C2_00880W_A, C2_00940W_A, VPS54, C2_01190C_A, C2_01250W_A, C2_01260W_A, C2_01340W_A, ENT2, C2_01420C_A, C2_01530C_A, C2_01660C_A, C2_01680C_A, C2_01690W_A, C2_01920C_A, C2_01930C_A, C2_02000W_A, C2_02020W_A, C2_02050C_A, C2_02190C_A, C2_02280W_A, C2_02290C_A, C2_02300W_A,
C2_02390W_A, C2_02410W_A, VAM6, C2_02500W_A, C2_02520W_A, C2_02550C_A, C2_02660W_A, C2_02670C_A, ECS3, C2_02870W_A, C2_03020C_A, C2_03110W_A, C2_03140C_A, C2_03150C_A, C2_03170W_A, C2_03260W_A, C2_03290W_A, C2_03340W_A, C2_03450W_A, C2_03460C_A, C2_03490C_A, C2_03530W_A, C2_03570C_A, C2_03760C_A, C2_03780C_A,
C2_03800C_A, C2_03900C_A, C2_03910C_A, C2_03970W_A, C2_04000C_A, C2_04090W_A, C2_04100W_A, C2_04110W_A, C2_04160W_A, C2_04180C_A, RIM111, C2_04330C_A, C2_04340C_A, CWR1, C2_04410W_A, C2_04440W_A, C2_04480W_A, C2_04490W_A, C2_04500W_A, C2_04620W_A, C2_04670W_A, C2_04740C_A, C2_04750W_A, C2_04850C_A, C2_05130W_A,
C2_05290C_A, C2_05350C_A, ECS2, C2_05560W_A, C2_05590C_A, OSH4, C2_05760C_A, C2_05800C_A, C2_05850C_A, C2_05880W_A, C2_05990C_A, C2_06030W_A, C2_06320W_A, C2_06490W_A, C2_06510W_A, CIS302, C2_06560W_A, C2_06570C_A, SKY2, C2_06710W_A, C2_06740W_A, C2_06770W_A, C2_06780C_A, C2_06890C_A, C2_06950C_A,
C2_06980W_A, C2_07010W_A, C2_07030C_A, ZTA1, C2_07140W_A, C2_07180W_A, C2_07200W_A, C2_07220W_A, C2_07390C_A, C2_07420W_A, C2_07430C_A, C2_07550W_A, C2_07630C_A, C2_07640W_A, C2_07650C_A, C2_07710W_A, C2_07720C_A, C2_07770C_A, C2_07790C_A, C2_07810W_A, C2_08020C_A, C2_08030W_A, C2_08100W_A, C2_08160C_A, C2_08170W_A,
C2_08330W_A, C2_08390W_A, C2_08400C_A, C2_08420W_A, C2_08450W_A, C2_08510W_A, C2_08620W_A, C2_08660C_A, C2_08690C_A, C2_08830W_A, C2_08850C_A, IRF1, C2_08910C_A, C2_08920W_A, RPN12, C2_08950W_A, C2_08960C_A, C2_08990C_A, C2_09030W_A, C2_09040W_A, C2_09050C_A, C2_09070C_A, C2_09240C_A, C2_09250W_A, C2_09280C_A,
C2_09420W_A, C2_09480W_A, C2_09560C_A, C2_09590C_A, C2_09620W_A, C2_09670C_A, C2_09690C_A, C2_09710C_A, C2_09780C_A, COE1, C2_09810C_A, C2_09820W_A, C2_09910C_A, C2_09930W_A, C2_09960W_A, C2_09980W_A, C2_10000C_A, C2_10010C_A, C2_10050W_A, C2_10060C_A, C2_10070W_A, C2_10130W_A, C2_10160W_A, C2_10170C_A, C2_10200W_A,
C2_10320C_A, C2_10470C_A, C2_10600W_A, C2_10650W_A, C2_10670W_A, C2_10700C_A, C2_10720C_A, C2_10860C_A, C3_00170C_A, C3_00230C_A, C3_00400C_A, C3_00450C_A, C3_00520W_A, C3_00610W_A, C3_00620C_A, C3_00630W_A, C3_00730W_A, C3_00790W_A, EIS1, C3_00890C_A, C3_00940W_A, NDU1, C3_01020W_A, C3_01060W_A, C3_01070C_A,
C3_01130C_A, C3_01140W_A, C3_01170W_A, C3_01210C_A, C3_01260C_A, C3_01420C_A, C3_01510W_A, C3_01590W_A, C3_01610W_A, C3_01690W_A, C3_01720C_A, C3_01800C_A, C3_01820W_A, PAL1, PMP3, C3_01940C_A, C3_01970C_A, C3_02030W_A, C3_02120W_A, C3_02140C_A, PSP2, C3_02190C_A, C3_02210C_A, C3_02270W_A, C3_02290W_A,
C3_02410C_A, YSY6, C3_02570W_A, C3_02580C_A, C3_02620C_A, C3_02720W_A, C3_02770C_A, C3_02790W_A, NSG2, C3_02880W_A, C3_02920W_A, C3_02930W_A, C3_03020W_A, C3_03080W_A, C3_03150W_A, C3_03190C_A, C3_03230C_A, DNF1, C3_03270W_A, C3_03340C_A, C3_03410C_A, C3_03430C_A, C3_03440C_A, C3_03470W_A, C3_03510C_A,
C3_03530W_A, PHB12, C3_03680W_A, C3_03760W_A, C3_03770C_A, C3_03780W_A, QCR6, C3_04130W_A, C3_04260W_A, C3_04360W_A, C3_04410C_A, C3_04420W_A, C3_04460W_A, C3_04540C_A, C3_04590W_A, C3_04620C_A, C3_04630W_A, C3_04650W_A, C3_04720C_A, C3_04740C_A, C3_04780C_A, C3_04790W_A, C3_04800C_A, C3_04810C_A, C3_04840C_A,
C3_04920C_A, NUS1, C3_04970C_A, C3_05010C_A, C3_05020W_A, C3_05080W_A, C3_05090C_A, C3_05110W_A, C3_05250C_A, C3_05280C_A, C3_05300C_A, C3_05360C_A, C3_05410W_A, RTK1, C3_05430W_A, C3_05450C_A, C3_05510W_A, C3_05550C_A, C3_05680W_A, C3_05760W_A, C3_05880C_A, HAL3, C3_05990C_A, C3_06290W_A, C3_06400C_A,
C3_06410C_A, C3_06490W_A, C3_06520C_A, C3_06540C_A, C3_06550C_A, C3_06560W_A, C3_06610W_A, C3_06630W_A, C3_06640W_A, C3_06660C_A, C3_06670C_A, C3_06680C_A, C3_06690C_A, C3_06700C_A, C3_06710W_A, C3_06730W_A, C3_06810W_A, C3_06860C_A, C3_06990W_A, C3_07030C_A, C3_07120W_A, DRS2, C3_07330W_A, C3_07350W_A, C3_07380W_A,
C3_07430W_A, C3_07450C_A, C3_07460W_A, EVP1, C3_07490W_A, C3_07770C_A, C3_07840C_A, C3_07850W_A, C3_07940W_A, VMA6, C4_00050W_A, C4_00070C_A, C4_00190W_A, C4_00250W_A, C4_00260W_A, C4_00320C_A, C4_00410W_A, C4_00420C_A, C4_00500W_A, MMM1, C4_00590C_A, C4_00680W_A, C4_00710W_A, YPP1, C4_00800W_A,
C4_00820W_A, C4_00840W_A, C4_00860C_A, C4_00950C_A, C4_01020C_A, C4_01140C_A, C4_01220C_A, C4_01240C_A, C4_01290W_A, C4_01300W_A, C4_01510W_A, C4_01710C_A, C4_01720C_A, C4_01760W_A, ATG11, C4_01800W_A, C4_01860C_A, C4_01950W_A, C4_01960C_A, C4_01970W_A, C4_01990W_A, C4_02040W_A, C4_02160C_A, C4_02330C_A, C4_02420C_A,
C4_02460W_A, PRE7, C4_02510W_A, C4_02520C_A, C4_02570C_A, CAC1, C4_02620C_A, C4_02690W_A, C4_02770C_A, C4_02780W_A, C4_02860W_A, C4_02920W_A, C4_02930W_A, C4_02950C_A, C4_02960W_A, MGM1, C4_03080W_A, C4_03090W_A, DNF3, C4_03130W_A, C4_03200C_A, C4_03290W_A, C4_03320W_A, C4_03370C_A, C4_03400W_A,
C4_03460C_A, C4_03500C_A, C4_03600C_A, C4_03690C_A, C4_03700W_A, C4_03720C_A, C4_03770W_A, C4_03780C_A, C4_03810W_A, C4_03860C_A, C4_03870C_A, C4_03880W_A, C4_03990C_A, C4_04010W_A, C4_04020C_A, C4_04090C_A, C4_04130W_A, C4_04140W_A, C4_04160W_A, C4_04180C_A, C4_04250W_A, C4_04280C_A, C4_04330C_A, C4_04380C_A, OMA1,
C4_04600C_A, C4_04660C_A, C4_04720W_A, C4_04750W_A, C4_04800W_A, C4_04860W_A, C4_04870C_A, C4_04970C_A, C4_04980W_A, C4_05080C_A, PIS1, C4_05250W_A, C4_05350W_A, C4_05380C_A, C4_05390W_A, C4_05590W_A, SEG1, C4_05790W_A, C4_05820W_A, C4_05830W_A, C4_05850C_A, C4_05890W_A, NUM11, C4_06140C_A, C4_06240W_A,
C4_06440C_A, C4_06650W_A, C4_06690C_A, C4_06730C_A, C4_06740C_A, C4_06770W_A, C4_06810C_A, C4_07040W_A, C4_07080C_A, C4_07200C_A, C4_07210W_A, C4_07220C_A, C5_00100C_A, EIP1, C5_00390C_A, C5_00510W_A, C5_00530W_A, C5_00550C_A, UBC13, C5_00580W_A, C5_00750C_A, C5_00760W_A, C5_01070C_A, C5_01230C_A, C5_01350W_A,
C5_01410C_A, C5_01440C_A, C5_01490C_A, C5_01530C_A, C5_01590W_A, C5_01880C_A, C5_02190C_A, C5_02220C_A, PRE4, SRG1, C5_02390C_A, C5_02510C_A, C5_02520W_A, C5_02560C_A, C5_02680W_A, C5_02690W_A, C5_02800C_A, C5_02920W_A, C5_03120W_A, C5_03140C_A, C5_03210C_A, C5_03430W_A, C5_03490C_A, C5_03570W_A, C5_03650C_A,
C5_03770C_A, C5_03870C_A, C5_03930C_A, C5_03960W_A, C5_03980W_A, C5_04140W_A, C5_04180W_A, C5_04380C_A, C5_04410C_A, C5_04420W_A, C5_04470C_A, C5_04550W_A, C5_04690C_A, C5_04720C_A, C5_04870W_A, C5_04940W_A, C5_05020C_A, C5_05040W_A, C5_05210W_A, C6_00180C_A, C6_00210W_A, C6_00240C_A, C6_00270W_A, C6_00310W_A, OCT1,
C6_00360C_A, C6_00390W_A, C6_00400C_A, C6_00430C_A, C6_00490W_A, C6_00540W_A, C6_00660C_A, C6_00700C_A, C6_00710W_A, C6_00730W_A, C6_00760W_A, C6_00770C_A, C6_00800C_A, C6_00810C_A, C6_00890W_A, C6_00900C_A, AIP5, C6_00920W_A, C6_00930C_A, C6_00980C_A, C6_01050W_A, C6_01090C_A, C6_01220C_A, C6_01300W_A, C6_01370W_A,
C6_01400W_A, C6_01450C_A, C6_01470W_A, C6_01490C_A, C6_01620W_A, C6_01780C_A, C6_01880W_A, C6_01940W_A, C6_01960W_A, C6_02020C_A, C6_02030C_A, SLM2, C6_02090C_A, CMI1, C6_02110W_A, C6_02140W_A, C6_02160W_A, C6_02180W_A, C6_02190C_A, C6_02200C_A, C6_02210W_A, C6_02280W_A, C6_02310W_A, C6_02330W_A, C6_02410W_A,
C6_02450W_A, C6_02460C_A, C6_02530C_A, C6_02580W_A, C6_02620C_A, VPS9, C6_02680W_A, C6_02720C_A, C6_02740W_A, C6_02790C_A, C6_02880W_A, C6_02930W_A, C6_02980C_A, C6_02990W_A, C6_03000C_A, C6_03040C_A, C6_03050C_A, C6_03070C_A, C6_03090W_A, C6_03150C_A, C6_03240W_A, C6_03260W_A, C6_03300C_A, C6_03370W_A, C6_03430C_A,
C6_03470W_A, C6_03520C_A, CCZ1, C6_03600C_A, C6_03730C_A, C6_03740W_A, C6_03780C_A, C6_03820C_A, C6_03950C_A, C6_03960W_A, C6_04050W_A, C6_04100W_A, C6_04110W_A, C6_04120C_A, C6_04140C_A, C6_04280W_A, C6_04290W_A, C6_04340W_A, C6_04400W_A, C6_04410C_A, C6_04470C_A, C6_04480C_A, C7_00230W_A, C7_00300W_A, C7_00310C_A,
C7_00350C_A, C7_00420C_A, C7_00580C_A, C7_00630C_A, C7_00760C_A, C7_00790W_A, C7_00920C_A, MSC3, C7_01230C_A, C7_01320W_A, C7_01480W_A, C7_01500W_A, C7_01510W_A, C7_01700W_A, C7_01740C_A, C7_01960W_A, C7_02220C_A, C7_02290W_A, C7_02420C_A, C7_02430C_A, C7_02480W_A, C7_02670W_A, C7_02850W_A, C7_02920W_A, C7_03050W_A,
C7_03150W_A, C7_03160W_A, C7_03240W_A, C7_03280C_A, C7_03410C_A, C7_03480W_A, C7_03640C_A, C7_03780C_A, C7_04000W_A, SSQ1, C7_04170W_A, C7_04210C_A, C7_04240C_A, CAF16, CAK1, CAN2, CAP4, CAR1, CAR2, CAS1, CAS4, CAT1, CAT2, CBK1, CBP1,
CBR1, CCE1, CCP1, CCR4, CCS1, CCT2, CCT3, CCT5, CCT6, CDC10, CDC11, CDC12, CDC13, CDC15, CDC20, CDC21, CDC23, CDC24, CDC27, CDC28, CDC3, CDC37, CDC39, CDC4, CDC47,
CDC48, CDC5, CDC50, CDC53, CDC55, CDC68, CDC73, CDR11, CDR4, CEK1, CEK2, CFL11, CHA1, CHC1, CHL4, CHO1, CHS1, CHS2, CHS5, CHS8, CHT2, CHT4, CIP1, CIS2, CIT1,
CKA1, CLA4, CLB2, CLC1, CMK2, CMP1, COF1, COG4, COQ4, COQ5, COQ6, COX11, COX13, COX15, COX17, COX19, COX5, COX6, CPH1, CPR6, CRC1, CRD2, CRG1, CRH11, CRM1,
CRN1, CRP1, CR_00060C_A, CR_00090C_A, CR_00110W_A, CR_00130C_A, CR_00220W_A, CR_00350W_A, CR_00370W_A, CR_00420W_A, CR_00490W_A, CR_00530W_A, CR_00570W_A, CR_00600C_A, CR_00690C_A, CR_00700W_A, CR_00750C_A, CR_00870C_A, CR_00880W_A, CR_00910W_A, CAB3, CR_00990W_A, CR_01020C_A, CR_01080W_A, CR_01090W_A,
CR_01100C_A, TAF10, CR_01170W_A, CR_01180W_A, CR_01220W_A, CR_01300W_A, CR_01320C_A, GPI15, CR_01720W_A, CR_01820W_A, CR_02120C_A, FRK1, CR_02260C_A, CR_02270C_A, CR_02300C_A, CR_02380C_A, CR_02390W_A, CR_02500W_A, CR_02690W_A, CR_02800C_A, MRP21, CR_03000C_A, CR_03020C_A, CR_03110W_A, CR_03120W_A,
CR_03130W_A, CR_03220C_A, CR_03250C_A, CR_03260W_A, CR_03400W_A, CR_03460W_A, CR_03470W_A, CR_03510W_A, CR_03520C_A, CR_03530W_A, CR_03560W_A, CR_03600C_A, CR_03620C_A, CR_03640C_A, CR_03730C_A, CR_03860C_A, CR_03870W_A, CR_04020C_A, SEC63, CR_04120C_A, CR_04280C_A, CR_04350C_A, CR_04460C_A, CR_04490C_A, CR_04650W_A,
CR_04680C_A, CR_04760C_A, CR_04770C_A, CR_04830C_A, CR_04850C_A, CR_04860C_A, CR_04870C_A, CR_04880W_A, CR_04970C_A, CR_05010W_A, CR_05030W_A, SAP155, CR_05150W_A, CR_05310W_A, CR_05360C_A, CR_05440W_A, CR_05450C_A, CR_05460W_A, CR_05480W_A, CR_05500C_A, CR_05540C_A, MDM36, CR_05760C_A, CR_05860W_A, CR_05970C_A,
CR_05980W_A, CR_06010W_A, CR_06070W_A, CR_06090W_A, CR_06100C_A, CR_06170W_A, CR_06250W_A, CR_06270W_A, CR_06290C_A, CR_06380C_A, HRD1, YBH3, ICE2, CR_06690C_A, CR_06870C_A, CR_06930W_A, CR_07110C_A, CR_07120C_A, CR_07190W_A, CR_07220C_A, CR_07250C_A, CR_07350W_A, CR_07460C_A, CR_07470W_A, CR_07570W_A,
CR_07680C_A, CR_07700W_A, CR_07780W_A, CR_07850W_A, CR_07910C_A, CR_07920W_A, CR_08040W_A, CR_08050C_A, CR_08130W_A, CR_08260C_A, CR_08270W_A, CR_08290W_A, CR_08300C_A, CR_08350W_A, CR_08420W_A, CR_08430W_A, CR_08550W_A, CR_08610W_A, CR_08640C_A, CR_08650C_A, CR_08710W_A, CR_08920W_A, CR_08980C_A, SLP3, CR_09040W_A,
CR_09050C_A, CR_09060W_A, CR_09070C_A, CR_09090C_A, CR_09140C_A, CR_09150W_A, CR_09190C_A, CR_09230C_A, CR_09240C_A, CR_09330C_A, UBC7, CR_09410W_A, CR_09440C_A, CR_09500C_A, STU2, CR_09530C_A, CR_09560C_A, CR_09570W_A, CR_09580C_A, CR_09590W_A, CR_09620C_A, CR_09670C_A, CR_09700W_A, CR_09750C_A, CR_09840C_A,
GNP2, CR_09930W_A, CR_10020C_A, CR_10140W_A, CR_10230W_A, CR_10290C_A, CR_10420W_A, CR_10500C_A, CR_10510W_A, CR_10530W_A, VPS3, CR_10610C_A, CR_10770W_A, CR_10800C_A, CSA1, CSE4, CSH3, CSM3, CSO99, CSP37, CSR1, CTA1, CTA3, CTA6, CTA9,
CTF1, CTM1, CTN3, CUE5, CUP1, CWH41, CWH43, CYC1, CYK3, CYT1, DAD2, DAK2, DAL81, DAO1, DAP1, DBF2, DCK1, DCK2, DCP2, DDI1, DDR48, DFG10, DFG16, DFI1, DHH1,
DIP5, DIT1, DNM1, DOA1, DOA4, DOS2, DPB4, DPM1, DPP2, DSL1, DTD2, DUG3, DUT1, DYN1, ECE1, ECM14, ECM21, ECM25, ECM29, ECM33, ECM331, ECM4, EHD3, EMP46, END3,
ENO1, ENT3, ERG1, ERG10, ERG20, ERG251, ERG26, ERG28, ERG4, ERG7, ERG8, ERP5, ERV1, ERV25, ERV29, ESC4, ETR1, EXG2, EXO84, FAA2-1, FAA2-3, FAA21, FAA4, FAB1, FAD1,
FAR1, FAS1, FAS2, FAT1, FAV1, FAV2, FBA1, FBP1, FCR1, FDH3, FESUR1, FGR15, FGR3, FGR32, FGR34, FGR38, FGR44, FGR47, FGR51, FGR6-10, FKH2, FLC2, FMO2, FMP27, FOX2,
FOX3, FRP1, FUM11, FUM12, FUS1, GAD1, GAL4, GAP2, GCA1, GCA2, GCF1, GCV1, GCV2, GCV3, GCY1, GDB1, GDH2, GDI1, GEA2, GEF2, GFA1, GGA2, GIG1, GIM5, GIN1,
GIN4, GIT1, GIT2, GIT3, GLC3, GLC7, GLG2, GLK1, GLK4, GLO1, GLO3, GLX3, GLY1, GND1, GNP1, GNP3, GPA2, GPH1, GPI19, GPI7, GPI8, GPM1, GPM2, GPR1, GPX1,
GPX2, GPX3, GRE2, GRE3, GRP2, GSG1, GST1, GSY1, GTT11, GUP1, GUT1, GVP36, GWT1, GYP1, GYP2, GYP7, HAC1, HAL21, HAL22, HAP41, HAP42, HAT1, HAT2, HBR2, HCH1,
HEM13, HEM14, HEM15, HEM4, HET1, HEX3, HGC1, HGT13, HGT16, HGT17, HGT18, HGT19, HGT20, HGT3, HGT4, HGT5, HGT6, HIR1, HMG1, HMS1, HMX1, HNM4, HOF1, HOG1, HOL4,
HOS1, HOS3, HPA2, HPD1, HRK1, HRQ2, HRT1, HRT2, HSE1, HSK3, HSM3, HSP104, HSP21, HSP31, HSP60, HSP70, HSP78, HSP90, HST2, HST7, HWP1, HXK1, HYM1, HYR1, HYU1,
IAH1, ICL1, IDP2, IFE2, IFF4, IFF6, IFK2, IFR2, IFU5, IHD1, IHD2, IML2, INN1, INO1, INO2, INO4, IPK2, IPL1, IPP1, IQG1, IRE1, IRO1, ISA1, ISN1, IST2,
ITR1, ITS2, JAB1, JEN2, KAR2, KEL1, KEM1, KEX2, KGD1, KGD2, KIC1, KIN2, KIN3, KIP2, KIP3, KIP4, KIS1, KIS2, KOG1, KRE9, KSP1, LAB5, LAG1, LAP41, LCB2,
LCB4, LEU5, LHS1, LIG4, LIP7, LMO1, LPD1, LPI9, LPT1, LRO1, LSC1, LSC2, LSP1, LTE1, LYS142, LYS5, MAE1, MAF1, MAL2, MAL31, MAS1, MCA1, MCD1, MCM1, MCM6,
MDG1, MDH1, MDH1-1, MDH1-3, MDJ1, MDL1, MDM34, MED15, MED4, MET13, MET15, MET3, MET6, MFALPHA, MGE1, MHP1, MIA40, MIF2, MIM1, MIS11, MKC1, MKK2, MLC1, MLH1, MLS1,
MMD1, MMS21, MMS22, MNL1, MNN12, MNN13, MNN21, MNN24, MNN9, MNR2, MNS1, MNT4, MOB2, MODF, MON2, MPH1, MPS1, MPT5, MRP8, MRPL6, MRS7, MSB2, MSF1, MSH2, MSH6,
MSI3, MSM1, MSN5, MSO1, MSS11, MSS51, MST1, MTM1, MTS1, MTW1, MUC1, MUQ1, MVB12, MYO2, MYO5, NAG6, NAM2, NAT4, NCE102, NCE4, NCP1, NCR1, NDE1, NDH51, NGG1,
NGT1, NHX1, NIF3, NIP100, NIT2, NOT4, NPL4, NPR1, NPR2, NRM1, NSP1, NUO1, NUO2, OCH1, OFI1, OFR1, OLE1, OPI3, OPT4, OPT6, OPT7, ORC3, ORF298, ORM1, OSH3,
OSM1, OSM2, OST1, OXR1, OYE23, PAN1, PBS2, PCD1, PCK1, PCL7, PCT1, PDA1, PDB1, PDC11, PDC12, PDK2, PDR16, PDR17, PDR6, PDS5, PDX1, PDX3, PEP1, PEP3, PEP7,
PEP8, PET100, PEX1, PEX11, PEX12, PEX13, PEX14, PEX17, PEX19, PEX2, PEX22, PEX3, PEX4, PEX5, PEX6, PEX7, PEX8, PFK2, PFK26, PFY1, PGA1, PGA11, PGA12, PGA13, PGA18,
PGA23, PGA31, PGA37, PGA4, PGA44, PGA48, PGA49, PGA53, PGA54, PGA61, PGA63, PGA7, PGI1, PGK1, PGM2, PHB1, PHB2, PHHB, PHM7, PHO112, PHO114, PHO13, PHO15, PHO23, PHO4,
PHR1, PIKALPHA, PIL1, PIM1, PIN3, PIN4, PKC1, PKH2, PKH3, PLB1, PLB3, PLB5, PLD1, PMC1, PMM1, PMS1, PMT2, PMT4, PMT5, PMT6, PNP1, POB3, POL1, POL30, POR1,
POS5, POT1, POT1-2, POX1, POX1-3, PPE1, PPH21, PPH3, PPS1, PR26, PRA1, PRB1, PRC3, PRD1, PRE1, PRE10, PRE2, PRE3, PRE6, PRE8, PRE9, PRI2, PRM1, PRN4, PRO3,
PRP13, PRR2, PRS, PRX1, PSA2, PSD1, PSD2, PSF1, PSP1, PST1, PTC4, PTC5, PTC6, PTP2, PTP3, PUF3, PUP1, PUP2, PUT1, PUT2, PUT4, PXA1, PXA2, PXP2, RAC1,
RAD1, RAD16, RAD18, RAD50, RAD57, RAD7, RAD9, RAM2, RAP1, RAX2, RBD1, RBK1, RBR2, RBT1, RBT4, RBT5, RCK2, RCT1, RDI1, RDN18, RDN25, RDN58, REG1, REV3, RFA1,
RFA2, RFC1, RFC5, RFX2, RGA2, RGD1, RGD3, RGT1, RHD3, RHO1, RHO2, RHO3, RIB1, RIB3, RIB5, RIC1, RIM1, RIM101, RIM11, RIM20, RIP1, RNR21, ROB1, ROM2, RPM2,
RPN1, RPN10, RPN2, RPN3, RPN5, RPN6, RPN7, RPT1, RPT2, RPT4, RPT5, RPT6, RRD1, RSN1, RSR1, RTA4, RTS1, RTT109, RUB1, RVS162, RVS167, SAC1, SAC6, SAH1, SAM51,
SAP5, SAP9, SAR1, SBA1, SBP1, SCL1, SCO1, SCS7, SCT1, SCT2, SDH1, SDH12, SDH2, SDS22, SDS24, SEC1, SEC10, SEC12, SEC13, SEC15, SEC18, SEC2, SEC20, SEC21, SEC22,
SEC23, SEC24, SEC26, SEC27, SEC3, SEC4, SEC5, SEC61, SEC62, SEC65, SEC7, SEC8, SEC9, SEF2, SEN1, SEP7, SFC1, SFH5, SFT1, SFT2, SFU1, SGA1, SGS1, SGT2, SHE3,
SHE9, SHM2, SHP1, SHY1, SIP5, SIS1, SIT4, SIW14, SIZ1, SKI3, SKP1, SLA1, SLA2, SLC1, KER1, SLR1, SMC2, SMC3, SMC5, SMF12, SMF3, SMI1, SMI1B, SMP2, SMT3,
SNF4, SNF7, SNO1, SNZ1, SOD2, SOD5, SOD6, SOL3, SOU1, SOU2, SPC2, SPC3, SPF1, SPO7, SPT14, SPT23, SPT7, SRB1, SRB8, SRD1, SRO77, SRP101, SRP54, SRT1, SRV2,
SSA2, SSC1, SSD1, SSK2, SSN3, SSO2, SSY5, STB3, STB5, STE11, STE13, STE23, STE24, STF2, STI1, STP2, STT3, STT4, STV1, SUA72, SUC1, SUN41, SUR7, SWE1, SYN8,
SYS3, TAF145, TAL1, TAR1, TCO89, TDH3, TEF4, TERT, TES15, TFA1, TFG1, TFP1, TGL99, THI13, THI20, TIM13, TIM44, TIP120, TIP20, TKL1, TLO34, TOM1, TOR1, TOS4, TPD3,
TPI1, TPK2, TPM2, TPO3, TPS1, TPS2, TPS3, TRA1, TRP99, TRS20, TRS33, TRY4, TRY5, TSA1, TSA1B, TSC11, TUB1, TUB2, TUP1, TUS1, UBA1, UBC15, UBC4, UBC8, UBP6,
UEC1, UGA1, UGA11, UGA2, UGA32, UGA33, UGP1, UME6, UPC2, URA1, URA6, USO5, VAC7, VAC8, VAM3, VCX1, VID27, VMA13, VMA2, VMA22, VMA4, VMA5, VMA7, VMA8, VPH1,
VPH2, VPS1, VPS11, VPS13, VPS16, VPS17, VPS24, VPS27, VPS28, VPS33, VPS35, VPS36, VPS41, VPS51, VPS52, VPS8, VRP1, VTC3, VTC4, VTI1, WAL1, WBP1, WOR1, WOR3, WOR4,
XKS1, XYL2, YAK1, YBL053, YCK2, YCP4, YDC1, YDJ1, YEA4, YFH1, YHB1, YKE2, YKT6, YMC2, YME1, YMX6, YPD1, YPT31, YPT52, YPT7, YPT72, YSA1, YTA6, YTH1, YUH2,
YVC1, ZCF10, ZCF13, ZCF15, ZCF16, ZCF18, ZCF23, ZCF24, ZCF27, ZCF3, ZCF31, ZCF32, ZCF38, ZCF39, ZCF6, ZCF7, ZCF8, ZDS1, ZFU2, ZRT2, ZSF1, ZWF1, tE(UUC)1, tL(UAA)1, tR(UCU)4
